12S-HHTrE (Homo sapiens): relations recorded in Recon X
Pathway Commons derived these pairs by rule from the database's reactions. Any PMIDs belong to those reactions, and may not test the pair.

12S-HHTrE is produced from prostaglandin H2(1-) [PMID 6440597, 6812567, 11097184].
12S-HHTrE is used to produce prostaglandin H2(1-) [PMID 6440597, 6812567, 11097184].
12S-HHTrE reacts with malonaldehyde [PMID 6440597, 6812567, 11097184].